qiangxin
Mus musculus, Comparative Toxicogenomics Database, MeSH C530394

Interactions in context:
- qiangxin promotes the reaction [Doxorubicin results in increased expression of BCL2 protein] (PMID 36805482)
- qiangxin inhibits the reaction [Doxorubicin results in increased expression of NPPB protein] (PMID 36805482)
- qiangxin inhibits the reaction [Doxorubicin results in increased expression of TNNI3 protein] (PMID 36805482)

Effects on cell and tissue processes:
- qiangxin inhibits the reaction [Doxorubicin results in increased apoptotic process], in Myocardium (PMID 36805482)
- qiangxin inhibits the reaction [[Doxorubicin affects ATP metabolic process] which results in decreased abundance of Adenosine Triphosphate], in Myocardium (PMID 36805482)
- qiangxin inhibits the reaction [Doxorubicin affects drinking behavior] (PMID 36805482)
- qiangxin inhibits the reaction [Doxorubicin affects feeding behavior] (PMID 36805482)
- qiangxin inhibits the reaction [[Doxorubicin affects glucose metabolic process] which results in decreased abundance of Glucose], in Myocardium (PMID 36805482)
